The canonical RB/E2F pathway in cell cycle progression
Novel functions for the transcription factor E2F4 in development and disease. Jenny Hsu, et al. Cell Cycle. 2016;15(23):3183-3190. PMC5176148, F1

Schematic representation of the canonical RB/E2F pathway in cell cycle progression. In G1, cells can either enter S phase or exit the cell cycle into G0. Entry into S phase requires activation of transcriptional programs controlled by E2F activity. Binding of repressive complexes involving RB and E2F family members to the promoters of cell cycle genes silences their transcription in both G0 and G1. Repressive RB/E2F complexes consist of an RB family member, either E2F4 or E2F5, and additional chromatin modification and remodeling factors, including histone deacetylases (HDACs). In G0, repressive complexes generally contain p130 and the MuvB core complex (DREAM complex), whereas p107 predominates in G1. When cells enter S phase, Cyclin-CDK activity is upregulated and phosphorylates RB family proteins, promoting the dissociation of repressive RB/E2F complexes, and releasing “activator” E2Fs to upregulate the expression of cell cycle genes with histone acetyltransferases (HATs) and other chromatin-modifying factors.
